Candidate Homo sapiens genes, from OCR of the figure and alias matching: SLC38A1, GLS, GSS

Caption: The intricate interactions between various metabolic pathways that influence acetyl-CoA metabolism and redox homeostasis in HCC cells. a, Acetyl-CoA production is significantly reduced in HCC due to the downregulation of its biosynthetic pathways. This reduction impacts both energy metabolism and protein acetylation, subsequently affecting gene expression and cellular differentiation. b, HCC cells manage oxidative stress by enhancing antioxidant defenses, primarily through the glutathione–glutamine–glutamate pathway. Despite elevated levels of ROS, these adaptive mechanisms are essential for maintaining redox homeostasis, which is crucial for cancer cell viability, progression and recurrence. Upregulation of GLS1 in HCC increases glutamate production, thereby boosting antioxidant capacity and promoting characteristics associated with cancer stemness. Proteins and pathways that are upregulated in HCC are marked in red, while those that are downregulated are indicated in blue, providing a clear visual representation of the metabolic changes in HCC
Paper: Metabolic reprogramming in hepatocellular carcinoma: mechanisms and therapeutic implications. Sujin Park, et al. Exp Mol Med. 2025 Mar;57(3). PMC11958682, F3
Pathway figure: Rewired acetyl-CoA metabolism and redox homeostasis in HCC
